MNXR202298: reaction in the MetaNetX namespace

Reaction: AH2 (MNXM1105763) + 11-O-acetylcyathin A3 (MNXM1378769) = 11-O-acetylcyathatriol (MNXM1378768) + A (MNXM35)
Not balanced or not checked.
Compounds:
- AH2 (MNXM1105763; chebi:17499), H4*, charge 0, SMILES [H][*]([H])([H])[H]
- 11-O-acetylcyathin A3 (MNXM1378769; chebi:194355), C22H32O4, charge 0, SMILES CC(=O)O[C@@H]1C[C@@H]2C3=C(C(C)C)CC[C@]3(C)CC[C@@]2(C)C(=O)C=C1CO
- 11-O-acetylcyathatriol (MNXM1378768; chebi:194354), C22H34O4, charge 0, SMILES CC(=O)O[C@@H]1C[C@@H]2C3=C(C(C)C)CC[C@]3(C)CC[C@@]2(C)[C@@H](O)C=C1CO
- A (MNXM35; chebi:13193), H4*, charge 0, SMILES [H][*]([H])([H])[H]

The same reaction in each source database:
- Rhea 75575: 11-O-acetylcyathatriol + A = 11-O-acetylcyathin A3 + AH2
